Coenzyme A biosynthesis in Campylobacter jejuni subsp. jejuni serotype O:23/36 (strain 81-176)

Class: Cofactor biosynthesis

Sub-pathway: CoA from (R)-pantothenate
Step 4 of 5: Phosphopantetheine adenylyltransferase, gene coaD (CJJ81176_0788), UniProt A1VZB5, EC 2.7.7.3
  (R)-4'-phosphopantetheine + ATP + H(+) = 3'-dephospho-CoA + diphosphate [RHEA:19801]
  Cofactors: Mg(2+)
  Location: Cytoplasm
  Function: Reversibly transfers an adenylyl group from ATP to 4'-phosphopantetheine, yielding dephospho-CoA (dPCoA) and pyrophosphate.
  Evidence for the pathway: by sequence model
